Ciliary signaling pathways implicated in control of cell proliferation
The role of the cilium in normal and abnormal cell cycles: emphasis on renal cystic pathologies. Junmin Pan, et al. Cell Mol Life Sci. ;70(11):1849-1874. PMC3657316, F3

Ciliary signaling pathways implicated in control of cell proliferation. Mechanical sensation of cilia induced by fluid flow activates the LKb1-AMPK pathway in a calcium independent manner and inhibits mTOR1 pathway. Mechanical flow induces activation of PC1 and PC2 and results in elevation of internal calcium level, which suppresses cAMP signaling. In addition, calcium is required for PC1-CT targeting into the nucleus. PC1 also activates JAK2, which induces gene expression that promotes cell cycle progression. Ligand binding of PDGFRα in the cilia activates RAF-ERK pathway. Activation of cAMP signaling promotes PKA and AKAP activity, triggering cell cycle progression whereas calcium inhibits this pathway. In addition, aberrant activation of wnt or hedgehog pathway stimulates cell cycle progression.

Text mining of the figure suggests these Homo sapiens genes: JAK2, PDGFRA, CDK2, ID2
